Pathway: chorismate biosynthesis
Organism: Dichelobacter nodosus (Bacteroides nodosus)

Class: Metabolic intermediate biosynthesis

Sub-pathway: chorismate from D-erythrose 4-phosphate and phosphoenolpyruvate
Step 6 of 7: 3-phosphoshikimate 1-carboxyvinyltransferase, gene aroA, UniProt Q46550, EC 2.5.1.19
  3-phosphoshikimate + phosphoenolpyruvate => 5-O-(1-carboxyvinyl)-3-phosphoshikimate + phosphate [RHEA:21256]
  Location: Cytoplasm
  Evidence for the pathway: by sequence model
